Pathway figure: Mapping the pathways of resistance to targeted therapies
Paper: Mapping the pathways of resistance to targeted therapies. Kris C. Wood. Cancer Res. ;75(20):4247-4251. PMC4609261, F1a
Automatic matches of the figure's words to Homo sapiens gene names (unchecked): NOTCH1, NFKB1, STAT2, MAPK14, STAT5B, NOTCH3, NOTCH4, MTOR, WNT3, STAT3, STAT4, STAT5A, WNT7A, WNT5A, WNT6, AKT1, MAPK12, WNT7B, MAPK11, MAPK13, MAPK10, WNT9A, WNT9B, WNT1, WNT5B, NOTCH2, AR, WNT10A, STAT6, RORC, WNT10B, ESR1, RALA, WNT2, STAT1, TP53, MAPK7, DHH, WNT3A, WNT2B, WNT4, MAPK8, IHH, RALB, WNT16, CHUK, MAPK9, WNT8A, WNT11, WNT8B, HRAS, SHH

Caption: Systematic identification of signaling pathways conferring functional resistance to drugs. (a) Library of pathway modulating cDNAs. Activating constructs are listed in red boxes, dominant negative constructs are listed in blue boxes, and wild-type constructs are listed in black boxes. (b) Results of a proof-of-concept screen in UACC-62 cells (BRAF mutant melanoma) for pathways whose activation can confer functional resistance to a MEK1/2 inhibitor (AZD6244).
